Reaction: H2O + 5-Methyl-uridine <-> Thymine + D-Ribose (SABIO-RK)

Saccharomyces cerevisiae: uridine nucleosidase (EC 3.2.2.3).
  - 5-Methyl-uridine + H2O => D-Ribose + Thymine; pH 7.2, 37 °C; Km(5-Methyl-uridine) 0.00166 M